Automatic matches of the figure's words to Homo sapiens gene names (unchecked): CYP8B1, FGF21, FGFR4, FGF19

Caption: Effect of Ad-Cyp8b1 on liver and intestine gene expression and mTORC1 signaling in HFD-fed mice. Wild-type C57BL/6J mice were injected with Ad-CYP8b1 (n = 11) or Ad-GFP control (n = 11) and fed with high-fat diet (60% kcal from fat) for 2 weeks. Mice were fasted for 6 h before sacrifice. (A) qPCR analysis of bile acid synthesis gene mRNA expression. (B) qPCR analysis of liver lipogenic gene mRNA expression. (C) qPCR analysis of liver ceramide synthesis gene mRNA expression (left) and triglyceride synthesis gene mRNA expression (right). (D) Immunoblot analysis of nSREBP-1c and phosphorylation of S6K and AKT. (E) qPCR analysis of ileum FXR target gene and ceramide synthesis gene mRNA expression. Results shown are means ± SE. Student’s t-test was used for statistical analysis. *Statistically significant difference (p < 0.05), Ad-Cyp8b1 versus Ad-Control mice.
Paper: Sterol 12α-Hydroxylase Aggravates Dyslipidemia by Activating the Ceramide/mTORC1/SREBP-1C Pathway via FGF21 and FGF15. Preeti Pathak, et al. Gene Expr. 2019;19(3):161-173. PMC6827038, F5
Pathway figure: Effect of Ad-Cyp8b1 on liver and intestine gene expression and mTORC1 signaling in HFD-fed mice
